MNXR196529: R244-RXN.c

Reaction: NADH + benzoylacetyl-CoA = (S)-3-hydroxy-3-phenylpropanoyl-CoA + 3 H(+) + NAD(+)
Mass and charge balanced.
EC numbers: 1.1.1.35 (3-hydroxyacyl-CoA dehydrogenase)

The same reaction in each source database:
- MetaCyc RXN-2003: (S)-3-hydroxy-3-phenylpropanoyl-CoA + NAD+ => 3-oxo-3-phenylpropanoyl-CoA + NADH + H+
- ModelSEED rxn20692 (R244-RXN.c): NAD + Hydroxycinnamoyl-CoA = NADH + H+ + Benzoyl acetyl-CoA
